Relations of Homo sapiens SNPH in PhosphoSitePlus, through Pathway Commons

SNPH has its phosphorylation controlled by PAK5 [PMID 34087103].